E3 ubiquitin ligase: RHOBTB3 (Rho related BTB domain containing 3)
Species: Homo sapiens
Database: UbiBrowser, known E3 ligase substrates
Description: E3 family: BTB_3

Substrates (2):
- AMBRA1 (autophagy and beclin 1 regulator 1): RhoBTB3 induced the ubiquitination of AMBRA1, leading to proteasome-mediated degradation, with the ubiquitination occurring at K45 on AMBRA1 through a K27-linked ubiquitin chain.; PMID 39404422
- CCNE1 (cyclin E1): Golgi-associated RhoBTB3 targets cyclin E for ubiquitylation and promotes cell cycle progression.; PMID 24145166
